RHEA:43888: S-sulfanyl-L-cysteinyl-[cysteine desulfurase] + (sulfur carrier)-H = L-cysteinyl-[cysteine desulfurase] + (sulfur carrier)-SH

Left side:
- S-sulfanyl-L-cysteinyl-[cysteine desulfurase]: GENERIC:12157; reactive part S-sulfanyl-L-cysteine residue (CHEBI:61963)
- (sulfur carrier)-H: GENERIC:14739; reactive part H group (CHEBI:64428)
Right side:
- L-cysteinyl-[cysteine desulfurase]: GENERIC:12158; reactive part L-cysteine residue (CHEBI:29950)
- (sulfur carrier)-SH: GENERIC:14737; reactive part thiol group (CHEBI:29917)
Reaction SMILES (left to right): *N[C@@H](CSS)C(*)=O.*[H]>>*N[C@@H](CS)C(*)=O.*S[H]
Status: approved, chemically balanced.
Cross-references: KEGG R11529; EcoCyc RXN-12587; MetaCyc RXN-12587
Comment: RHEA:43888 part of RHEA:43892

Literature: PMID:8464885, PMID:12382038, PMID:12714048
